Alkaloid biosynthesis in Penicillium thymicola

Class: Alkaloid biosynthesis

Member: Monooxygenase penA, gene penA, UniProt A0A1B2CTB0, EC 1.-.-.-
  Cofactors: FAD
  Location: Membrane; Single-pass membrane protein
  Function: Monooxygenase; part of the gene cluster that mediates the biosynthesis of penigequinolones, potent insecticidal alkaloids that contain a highly modified 10-carbon prenyl group (PubMed:25859931). The first stage is catalyzed by the nonribosomal peptide synthetase penN that condenses anthranilic acid and O-methyl-L-tyrosine to produce 4'-methoxycyclopeptin (By similarity). 4'-methoxycyclopeptin is then converted to 4'-methoxydehydrocyclopeptin by the ketoglutarate-dependent dioxygenase penM through dehydrogenation to form a double bond between C-alpha and C-beta of the O-methyltyrosine side chain (By similarity). PenM also converts its first product methoxydehydrocyclopeptin to 4'-methoxycyclopenin (By similarity). The following conversion of 4'methoxycyclopenin into 4'-methoxyviridicatin is catalyzed by the cyclopenase penL (By similarity). 4'-methoxyviridicatin is the precursor of quinolone natural products, and is further converted to quinolinone B (Probable). The prenyltransferase penI then catalyzes the canonical Friedel-Crafts alkylation of quinolinone B with dimethylallyl cation to yield dimethylallyl quinolone, which is subjected to FAD-dependent dehydrogenation by the FAD-linked oxidoreductase penH to yield conjugated aryl diene (PubMed:25859931). The delta(3') double bond then serves as the site of the second alkylation with DMAPP catalyzed by the prenyltransferase penG to yield a carbenium ion intermediate, which can be attacked by H(2)O to yield a styrenyl quinolone containing a C3'-hydroxyprenyl chain, or undergo cyclization to yield yaequinolones J1 and J2 (PubMed:25859931). The conversion of the styrenyl quinolone into the tetrahydrofuran-containing yaequinolone C is performed by the FAD-dependent monooxygenase penE and involves epoxidation of the terminal C7'-C8' olefin, followed by epoxide ring opening initiated by the C3' hydroxyl group (PubMed:25859931). The predicted cysteine hydrolase penJ acts as an epoxide hydrolase that enhances the rate of the 5-exo-tet cyclization step, increasing the yield of yaequinolone C (PubMed:25859931, PubMed:28114276). PenF catalyzes the cationic rearrangement of the epoxide formed by penE (before ring opening to produce yaequinolone C) into yaequinolone D (PubMed:28114276). Finally, the short-chain dehydrogenase/reductase (SDR)-like reductase penD, catalyzes both the dehydration of yaequinolone D and the reduction of the resulting oxonium to yield penigequinolone (PubMed:28114276).
  Evidence for the pathway: curator inference (PMID:25859931)
Member: Cytochrome P450 monooxygenase penB, gene penB, UniProt A0A1B2CTB6, EC 1.-.-.-
  Cofactors: heme
  Function: Cytochrome P450 monooxygenase; part of the gene cluster that mediates the biosynthesis of penigequinolones, potent insecticidal alkaloids that contain a highly modified 10-carbon prenyl group (PubMed:25859931). The first stage is catalyzed by the nonribosomal peptide synthetase penN that condenses anthranilic acid and O-methyl-L-tyrosine to produce 4'-methoxycyclopeptin (By similarity). 4'-methoxycyclopeptin is then converted to 4'-methoxydehydrocyclopeptin by the ketoglutarate-dependent dioxygenase penM through dehydrogenation to form a double bond between C-alpha and C-beta of the O-methyltyrosine side chain (By similarity). PenM also converts its first product methoxydehydrocyclopeptin to 4'-methoxycyclopenin (By similarity). The following conversion of 4'methoxycyclopenin into 4'-methoxyviridicatin is catalyzed by the cyclopenase penL (By similarity). 4'-methoxyviridicatin is the precursor of quinolone natural products, and is further converted to quinolinone B (Probable). The prenyltransferase penI then catalyzes the canonical Friedel-Crafts alkylation of quinolinone B with dimethylallyl cation to yield dimethylallyl quinolone, which is subjected to FAD-dependent dehydrogenation by the FAD-linked oxidoreductase penH to yield conjugated aryl diene (PubMed:25859931). The delta(3') double bond then serves as the site of the second alkylation with DMAPP catalyzed by the prenyltransferase penG to yield a carbenium ion intermediate, which can be attacked by H(2)O to yield a styrenyl quinolone containing a C3'-hydroxyprenyl chain, or undergo cyclization to yield yaequinolones J1 and J2 (PubMed:25859931). The conversion of the styrenyl quinolone into the tetrahydrofuran-containing yaequinolone C is performed by the FAD-dependent monooxygenase penE and involves epoxidation of the terminal C7'-C8' olefin, followed by epoxide ring opening initiated by the C3' hydroxyl group (PubMed:25859931). The predicted cysteine hydrolase penJ acts as an epoxide hydrolase that enhances the rate of the 5-exo-tet cyclization step, increasing the yield of yaequinolone C (PubMed:25859931, PubMed:28114276). PenF catalyzes the cationic rearrangement of the epoxide formed by penE (before ring opening to produce yaequinolone C) into yaequinolone D (PubMed:28114276). Finally, the short-chain dehydrogenase/reductase (SDR)-like reductase penD, catalyzes both the dehydration of yaequinolone D and the reduction of the resulting oxonium to yield penigequinolone (PubMed:28114276).
  Evidence for the pathway: curator inference (PMID:25859931)
Member: O-methyltransferase penC, gene penC, UniProt A0A1B2CTA7, EC 2.1.1.-
  Function: O-methyltransferase; part of the gene cluster that mediates the biosynthesis of penigequinolones, potent insecticidal alkaloids that contain a highly modified 10-carbon prenyl group (PubMed:25859931). The first stage is catalyzed by the nonribosomal peptide synthetase penN that condenses anthranilic acid and O-methyl-L-tyrosine to produce 4'-methoxycyclopeptin (By similarity). 4'-methoxycyclopeptin is then converted to 4'-methoxydehydrocyclopeptin by the ketoglutarate-dependent dioxygenase penM through dehydrogenation to form a double bond between C-alpha and C-beta of the O-methyltyrosine side chain (By similarity). PenM also converts its first product methoxydehydrocyclopeptin to 4'-methoxycyclopenin (By similarity). The following conversion of 4'methoxycyclopenin into 4'-methoxyviridicatin is catalyzed by the cyclopenase penL (By similarity). 4'-methoxyviridicatin is the precursor of quinolone natural products, and is further converted to quinolinone B (Probable). The prenyltransferase penI then catalyzes the canonical Friedel-Crafts alkylation of quinolinone B with dimethylallyl cation to yield dimethylallyl quinolone, which is subjected to FAD-dependent dehydrogenation by the FAD-linked oxidoreductase penH to yield conjugated aryl diene (PubMed:25859931). The delta(3') double bond then serves as the site of the second alkylation with DMAPP catalyzed by the prenyltransferase penG to yield a carbenium ion intermediate, which can be attacked by H(2)O to yield a styrenyl quinolone containing a C3'-hydroxyprenyl chain, or undergo cyclization to yield yaequinolones J1 and J2 (PubMed:25859931). The conversion of the styrenyl quinolone into the tetrahydrofuran-containing yaequinolone C is performed by the FAD-dependent monooxygenase penE and involves epoxidation of the terminal C7'-C8' olefin, followed by epoxide ring opening initiated by the C3' hydroxyl group (PubMed:25859931). The predicted cysteine hydrolase penJ acts as an epoxide hydrolase that enhances the rate of the 5-exo-tet cyclization step, increasing the yield of yaequinolone C (PubMed:25859931, PubMed:28114276). PenF catalyzes the cationic rearrangement of the epoxide formed by penE (before ring opening to produce yaequinolone C) into yaequinolone D (PubMed:28114276). Finally, the short-chain dehydrogenase/reductase (SDR)-like reductase penD, catalyzes both the dehydration of yaequinolone D and the reduction of the resulting oxonium to yield penigequinolone (PubMed:28114276).
  Evidence for the pathway: curator inference (PMID:25859931)
Member: Short chain dehydrogenase penD, gene penD, UniProt A0A1B2CTA9, EC 1.1.1.-
  yaequinolone D + NADPH + H(+) => penigequinolone A + NADP(+) + H2O [RHEA:74499] PMID:28114276
  yaequinolone D + NADPH + H(+) => penigequinolone B + NADP(+) + H2O [RHEA:74503] PMID:28114276
  Function: Short chain dehydrogenase; part of the gene cluster that mediates the biosynthesis of penigequinolones, potent insecticidal alkaloids that contain a highly modified 10-carbon prenyl group (PubMed:25859931, PubMed:28114276). The first stage is catalyzed by the nonribosomal peptide synthetase penN that condenses anthranilic acid and O-methyl-L-tyrosine to produce 4'-methoxycyclopeptin (By similarity). 4'-methoxycyclopeptin is then converted to 4'-methoxydehydrocyclopeptin by the ketoglutarate-dependent dioxygenase penM through dehydrogenation to form a double bond between C-alpha and C-beta of the O-methyltyrosine side chain (By similarity). PenM also converts its first product methoxydehydrocyclopeptin to 4'-methoxycyclopenin (By similarity). The following conversion of 4'methoxycyclopenin into 4'-methoxyviridicatin is catalyzed by the cyclopenase penL (By similarity). 4'-methoxyviridicatin is the precursor of quinolone natural products, and is further converted to quinolinone B (Probable). The prenyltransferase penI then catalyzes the canonical Friedel-Crafts alkylation of quinolinone B with dimethylallyl cation to yield dimethylallyl quinolone, which is subjected to FAD-dependent dehydrogenation by the FAD-linked oxidoreductase penH to yield conjugated aryl diene (PubMed:25859931). The delta(3') double bond then serves as the site of the second alkylation with DMAPP catalyzed by the prenyltransferase penG to yield a carbenium ion intermediate, which can be attacked by H(2)O to yield a styrenyl quinolone containing a C3'-hydroxyprenyl chain, or undergo cyclization to yield yaequinolones J1 and J2 (PubMed:25859931). The conversion of the styrenyl quinolone into the tetrahydrofuran-containing yaequinolone C is performed by the FAD-dependent monooxygenase penE and involves epoxidation of the terminal C7'-C8' olefin, followed by epoxide ring opening initiated by the C3' hydroxyl group (PubMed:25859931). The predicted cysteine hydrolase penJ acts as an epoxide hydrolase that enhances the rate of the 5-exo-tet cyclization step, increasing the yield of yaequinolone C (PubMed:25859931, PubMed:28114276). PenF catalyzes the cationic rearrangement of the epoxide formed by penE (before ring opening to produce yaequinolone C) into yaequinolone D (PubMed:28114276). Finally, the short-chain dehydrogenase/reductase (SDR)-like reductase penD, catalyzes both the dehydration of yaequinolone D and the reduction of the resulting oxonium to yield penigequinolone (PubMed:28114276).
  Evidence for the pathway: experimental (PMID:28114276)
Member: FAD-dependent monooxygenase penE, gene penE, UniProt A0A1B2CTA8, EC 1.-.-.-
  [(1'E)-3'-hydroxy-3',7'-dimethylocta-1',6'-dien-1'-yl]-quinolinone B + NADPH + O2 + H(+) => [(1'E)-5'-(3',3'-dimethyloxiran-2'-yl)-3'-hydroxy-3'-methylpent-1'-en-1'-yl]-quinolinone B + NADP(+) + H2O [RHEA:74011] PMID:25859931
  Cofactors: FAD
  Location: Membrane; Single-pass membrane protein
  Evidence for the pathway: experimental (PMID:25859931, PMID:28114276)
Member: Quinolone epoxide rearrangement protein penF, gene penF, UniProt A0A1B2CTB3, EC 4.2.1.-
  [(1'E)-5'-(3',3'-dimethyloxiran-2'-yl)-3'-hydroxy-3'-methylpent-1'-en-1'-yl]-quinolinone B => yaequinolone D [RHEA:74491] PMID:28114276
  Evidence for the pathway: experimental (PMID:28114276)
Member: Prenyltransferase penG, gene penG, UniProt A0A1B2CTB2, EC 2.5.1.-
  yaequinolone E + dimethylallyl diphosphate + H2O => [(1'E)-3'-hydroxy-3',7'-dimethylocta-1',6'-dien-1'-yl]-quinolinone B + diphosphate [RHEA:74007] PMID:25859931
  Evidence for the pathway: experimental (PMID:25859931)
Member: FAD-linked oxidoreductase penH, gene penH, UniProt A0A1B2CTB4, EC 1.1.99.-
  peniprequinolone + A => yaequinolone E + AH2 [RHEA:74003] PMID:25859931
  Cofactors: FAD
  Function: FAD-linked oxidoreductase; part of the gene cluster that mediates the biosynthesis of penigequinolones, potent insecticidal alkaloids that contain a highly modified 10-carbon prenyl group (PubMed:25859931). The first stage is catalyzed by the nonribosomal peptide synthetase penN that condenses anthranilic acid and O-methyl-L-tyrosine to produce 4'-methoxycyclopeptin (By similarity). 4'-methoxycyclopeptin is then converted to 4'-methoxydehydrocyclopeptin by the ketoglutarate-dependent dioxygenase penM through dehydrogenation to form a double bond between C-alpha and C-beta of the O-methyltyrosine side chain (By similarity). PenM also converts its first product methoxydehydrocyclopeptin to 4'-methoxycyclopenin (By similarity). The following conversion of 4'methoxycyclopenin into 4'-methoxyviridicatin is catalyzed by the cyclopenase penL (By similarity). 4'-methoxyviridicatin is the precursor of quinolone natural products, and is further converted to quinolinone B (Probable). The prenyltransferase penI then catalyzes the canonical Friedel-Crafts alkylation of quinolinone B with dimethylallyl cation to yield dimethylallyl quinolone, which is subjected to FAD-dependent dehydrogenation by the FAD-linked oxidoreductase penH to yield conjugated aryl diene (PubMed:25859931). The delta(3') double bond then serves as the site of the second alkylation with DMAPP catalyzed by the prenyltransferase penG to yield a carbenium ion intermediate, which can be attacked by H(2)O to yield a styrenyl quinolone containing a C3'-hydroxyprenyl chain, or undergo cyclization to yield yaequinolones J1 and J2 (PubMed:25859931). The conversion of the styrenyl quinolone into the tetrahydrofuran-containing yaequinolone C is performed by the FAD-dependent monooxygenase penE and involves epoxidation of the terminal C7'-C8' olefin, followed by epoxide ring opening initiated by the C3' hydroxyl group (PubMed:25859931). The predicted cysteine hydrolase penJ acts as an epoxide hydrolase that enhances the rate of the 5-exo-tet cyclization step, increasing the yield of yaequinolone C (PubMed:25859931, PubMed:28114276). PenF catalyzes the cationic rearrangement of the epoxide formed by penE (before ring opening to produce yaequinolone C) into yaequinolone D (PubMed:28114276). Finally, the short-chain dehydrogenase/reductase (SDR)-like reductase penD, catalyzes both the dehydration of yaequinolone D and the reduction of the resulting oxonium to yield penigequinolone (PubMed:28114276).
  Evidence for the pathway: experimental (PMID:25859931)
Member: Prenyltransferase penI, gene penI, UniProt A0A1B2CTB7, EC 2.5.1.-
  quinolinone B + dimethylallyl diphosphate => peniprequinolone + diphosphate [RHEA:73999] PMID:25859931
  Evidence for the pathway: experimental (PMID:25859931)
Member: Epoxide hydrolase penJ, gene penJ, UniProt A0A1B2CTB8, EC 3.-.-.-
  [(1'E)-5'-(3',3'-dimethyloxiran-2'-yl)-3'-hydroxy-3'-methylpent-1'-en-1'-yl]-quinolinone B => yaequinolone C [RHEA:74495] PMID:25859931
  Function: Epoxide hydrolase; part of the gene cluster that mediates the biosynthesis of penigequinolones, potent insecticidal alkaloids that contain a highly modified 10-carbon prenyl group (PubMed:25859931). The first stage is catalyzed by the nonribosomal peptide synthetase penN that condenses anthranilic acid and O-methyl-L-tyrosine to produce 4'-methoxycyclopeptin (By similarity). 4'-methoxycyclopeptin is then converted to 4'-methoxydehydrocyclopeptin by the ketoglutarate-dependent dioxygenase penM through dehydrogenation to form a double bond between C-alpha and C-beta of the O-methyltyrosine side chain (By similarity). PenM also converts its first product methoxydehydrocyclopeptin to 4'-methoxycyclopenin (By similarity). The following conversion of 4'methoxycyclopenin into 4'-methoxyviridicatin is catalyzed by the cyclopenase penL (By similarity). 4'-methoxyviridicatin is the precursor of quinolone natural products, and is further converted to quinolinone B (Probable). The prenyltransferase penI then catalyzes the canonical Friedel-Crafts alkylation of quinolinone B with dimethylallyl cation to yield dimethylallyl quinolone, which is subjected to FAD-dependent dehydrogenation by the FAD-linked oxidoreductase penH to yield conjugated aryl diene (PubMed:25859931). The delta(3') double bond then serves as the site of the second alkylation with DMAPP catalyzed by the prenyltransferase penG to yield a carbenium ion intermediate, which can be attacked by H(2)O to yield a styrenyl quinolone containing a C3'-hydroxyprenyl chain, or undergo cyclization to yield yaequinolones J1 and J2 (PubMed:25859931). The conversion of the styrenyl quinolone into the tetrahydrofuran-containing yaequinolone C is performed by the FAD-dependent monooxygenase penE and involves epoxidation of the terminal C7'-C8' olefin, followed by epoxide ring opening initiated by the C3' hydroxyl group (PubMed:25859931). The predicted cysteine hydrolase penJ acts as an epoxide hydrolase that enhances the rate of the 5-exo-tet cyclization step, increasing the yield of yaequinolone C (PubMed:25859931, PubMed:28114276). PenF catalyzes the cationic rearrangement of the epoxide formed by penE (before ring opening to produce yaequinolone C) into yaequinolone D (PubMed:28114276). Finally, the short-chain dehydrogenase/reductase (SDR)-like reductase penD, catalyzes both the dehydration of yaequinolone D and the reduction of the resulting oxonium to yield penigequinolone (PubMed:28114276).
  Evidence for the pathway: experimental (PMID:25859931)
Member: O-methyltransferase penK, gene penK, UniProt A0A1B2CTC1, EC 2.1.1.-
  Function: O-methyltransferase; part of the gene cluster that mediates the biosynthesis of penigequinolones, potent insecticidal alkaloids that contain a highly modified 10-carbon prenyl group (PubMed:25859931). The first stage is catalyzed by the nonribosomal peptide synthetase penN that condenses anthranilic acid and O-methyl-L-tyrosine to produce 4'-methoxycyclopeptin (By similarity). 4'-methoxycyclopeptin is then converted to 4'-methoxydehydrocyclopeptin by the ketoglutarate-dependent dioxygenase penM through dehydrogenation to form a double bond between C-alpha and C-beta of the O-methyltyrosine side chain (By similarity). PenM also converts its first product methoxydehydrocyclopeptin to 4'-methoxycyclopenin (By similarity). The following conversion of 4'methoxycyclopenin into 4'-methoxyviridicatin is catalyzed by the cyclopenase penL (By similarity). 4'-methoxyviridicatin is the precursor of quinolone natural products, and is further converted to quinolinone B (Probable). The prenyltransferase penI then catalyzes the canonical Friedel-Crafts alkylation of quinolinone B with dimethylallyl cation to yield dimethylallyl quinolone, which is subjected to FAD-dependent dehydrogenation by the FAD-linked oxidoreductase penH to yield conjugated aryl diene (PubMed:25859931). The delta(3') double bond then serves as the site of the second alkylation with DMAPP catalyzed by the prenyltransferase penG to yield a carbenium ion intermediate, which can be attacked by H(2)O to yield a styrenyl quinolone containing a C3'-hydroxyprenyl chain, or undergo cyclization to yield yaequinolones J1 and J2 (PubMed:25859931). The conversion of the styrenyl quinolone into the tetrahydrofuran-containing yaequinolone C is performed by the FAD-dependent monooxygenase penE and involves epoxidation of the terminal C7'-C8' olefin, followed by epoxide ring opening initiated by the C3' hydroxyl group (PubMed:25859931). The predicted cysteine hydrolase penJ acts as an epoxide hydrolase that enhances the rate of the 5-exo-tet cyclization step, increasing the yield of yaequinolone C (PubMed:25859931, PubMed:28114276). PenF catalyzes the cationic rearrangement of the epoxide formed by penE (before ring opening to produce yaequinolone C) into yaequinolone D (PubMed:28114276). Finally, the short-chain dehydrogenase/reductase (SDR)-like reductase penD, catalyzes both the dehydration of yaequinolone D and the reduction of the resulting oxonium to yield penigequinolone (PubMed:28114276).
  Evidence for the pathway: curator inference (PMID:25859931)
Member: Cyclopenase penL, gene penL, UniProt A0A1B2CTB9, EC 4.1.99.-
  (-)-cyclopenine => viridicatin + methyl isocyanate + H(+) [RHEA:73415]
  (-)-4'-methoxycyclopenine => 4'-methoxyviridicatin + methyl isocyanate + H(+) [RHEA:74463]
  Cofactors: Cu(2+)
  Evidence for the pathway: curator inference (PMID:25859931)
Member: Iron/alpha-ketoglutarate-dependent dioxygenase penM, gene penM, UniProt A0A1B2CTC6, EC 1.14.11.-
  (-)-cyclopeptine + 2-oxoglutarate + O2 => (Z)-dehydrocyclopeptine + succinate + CO2 + H2O [RHEA:74479]
  (Z)-dehydrocyclopeptine + 2-oxoglutarate + O2 => (-)-cyclopenine + succinate + CO2 [RHEA:74483]
  (-)-4'-methoxycyclopeptine + 2-oxoglutarate + O2 => (Z)-4'-methoxydehydrocyclopeptine + succinate + CO2 + H2O [RHEA:74471]
  (Z)-4'-methoxydehydrocyclopeptine + 2-oxoglutarate + O2 => (-)-4'-methoxycyclopenine + succinate + CO2 [RHEA:74475]
  Cofactors: Fe cation
  Function: Iron/alpha-ketoglutarate-dependent dioxygenase; part of the gene cluster that mediates the biosynthesis of penigequinolones, potent insecticidal alkaloids that contain a highly modified 10-carbon prenyl group (PubMed:25859931). The first stage is catalyzed by the nonribosomal peptide synthetase penN that condenses anthranilic acid and O-methyl-L-tyrosine to produce 4'-methoxycyclopeptin (By similarity). 4'-methoxycyclopeptin is then converted to 4'-methoxydehydrocyclopeptin by the ketoglutarate-dependent dioxygenase penM through dehydrogenation to form a double bond between C-alpha and C-beta of the O-methyltyrosine side chain (By similarity). PenM also converts its first product methoxydehydrocyclopeptin to 4'-methoxycyclopenin (By similarity). The following conversion of 4'methoxycyclopenin into 4'-methoxyviridicatin is catalyzed by the cyclopenase penL (By similarity). 4'-methoxyviridicatin is the precursor of quinolone natural products, and is further converted to quinolinone B (Probable). The prenyltransferase penI then catalyzes the canonical Friedel-Crafts alkylation of quinolinone B with dimethylallyl cation to yield dimethylallyl quinolone, which is subjected to FAD-dependent dehydrogenation by the FAD-linked oxidoreductase penH to yield conjugated aryl diene (PubMed:25859931). The delta(3') double bond then serves as the site of the second alkylation with DMAPP catalyzed by the prenyltransferase penG to yield a carbenium ion intermediate, which can be attacked by H(2)O to yield a styrenyl quinolone containing a C3'-hydroxyprenyl chain, or undergo cyclization to yield yaequinolones J1 and J2 (PubMed:25859931). The conversion of the styrenyl quinolone into the tetrahydrofuran-containing yaequinolone C is performed by the FAD-dependent monooxygenase penE and involves epoxidation of the terminal C7'-C8' olefin, followed by epoxide ring opening initiated by the C3' hydroxyl group (PubMed:25859931). The predicted cysteine hydrolase penJ acts as an epoxide hydrolase that enhances the rate of the 5-exo-tet cyclization step, increasing the yield of yaequinolone C (PubMed:25859931, PubMed:28114276). PenF catalyzes the cationic rearrangement of the epoxide formed by penE (before ring opening to produce yaequinolone C) into yaequinolone D (PubMed:28114276). Finally, the short-chain dehydrogenase/reductase (SDR)-like reductase penD, catalyzes both the dehydration of yaequinolone D and the reduction of the resulting oxonium to yield penigequinolone (PubMed:28114276).
  Evidence for the pathway: curator inference (PMID:25859931)
Member: Nonribosomal peptide synthetase penN, gene penN, UniProt A0A1B2CTC5, EC 6.3.2.-, 6.3.2.40
  O-methyl-L-tyrosine + anthranilate + S-adenosyl-L-methionine + 2 ATP => (-)-4'-methoxycyclopeptine + 2 AMP + S-adenosyl-L-homocysteine + 2 diphosphate + 2 H(+) [RHEA:74487]
  anthranilate + L-phenylalanine + S-adenosyl-L-methionine + 2 ATP => cyclopeptine + 2 AMP + S-adenosyl-L-homocysteine + 2 diphosphate + 2 H(+) [RHEA:35091]
  Evidence for the pathway: experimental (PMID:25859931)
